Pathway figure: CD36: Implications in Cardiovascular Disease
Paper: CD36: Implications in Cardiovascular Disease. Maria Febbraio, et al. Int J Biochem Cell Biol. ;39(11):2012-2030. PMC2034445
Automatic matches of the figure's words to Homo sapiens gene names (unchecked): MAPK12, MAPK13, MAPK14, CASP2, CD36, CASP1, CASP3, CASP10, CASP12, FYN, CASP4, MAPK11, CASP6, CASP7, CASP14, CASP9, CASP5, CASP8

Caption: Binding of ligands to CD36 leads to cell specific activation of signaling pathways and responses. (A) Binding of TSR containing ligands of CD36, such as thrombospondin-1, leads to a specific signaling cascade involving the src kinase fyn, caspases and p38 MAP kinase in endothelial cells. The outcome of this pathway is apoptosis of the endothelial cell and inhibition of angiogenesis. (B) Binding of fibrillar β-amyloid to CD36 in a complex with other proteins (including SRA, CD47 and the integrin α6β1) on microglial cells can lead to activation of several pathways. The outcome of these signaling cascades is an “activated” state as a result of reorganization of the actin cytoskeleton to confer phagocytic competency, secretion of ROS and cytokines. (C) On the macrophage, binding of modified LDL to CD36 leads to activation of the src kinase lyn, downstream activation of the MAP kinase kinase, MEKK2, and ultimately jnk phosphorylation, which is essential to modified LDL uptake and foam cell formation.
